slc25a38a (ZFIN:ZDB-GENE-060929-320)
Organism: Danio rerio
Type: Gene Ontology causal activity model

Annotated activities:
- slc25a38a acts causally upstream of or within hemoglobin biosynthetic process [genetic interaction: PMID 26821380]
- slc25a38a acts causally upstream of or within hemoglobin metabolic process [genetic interaction: PMID 19412178]